Biotransformation rule bt0372: 2,6-Dihydroxypyridine derivative -> 2,3,6-Trihydroxypyridine derivative (EAWAG-BBD)

Aerobic Likelihood: Neutral
EAWAG-BBD Reaction(s):
- Citrazinate (Oc1cc(cc(O)n1)C([O-])=O) + H2O => 2,3,6-Trihydroxyisonicotinate (Oc1cc(C([O-])=O)c(O)c(O)n1) + 2H+ + 2e-; catalysed by citrazinate dehydrogenase (EC 1.17.-.-); reference: Gupta, R.C. & Shukla, O.P. (1979). Microbial transformation of isonicotinic acid hydrazide and isonicotinic acid by Sarcina sp. Journal of Biosciences, 1(2), 223-234.
- 2,6-Dihydroxypyridine (Oc1cccc(O)n1) + NADH + O2 => 2,3,6-Trihydroxypyridine (Oc1ccc(O)c(O)n1) + NAD+ + H2O; catalysed by 2,6-dihydroxypyridine 3-hydroxylase (EC 1.14.13.10); reference: Holmes PE, Rittenberg SC. J Biol Chem (1972) 247(23): 7622-7.
Enzymes whose known reactions match this rule in silico (enviLink): 2,6-dihydroxypyridine 3-monooxygenase (EC 1.14.13.10); citrazinate dehydrogenase (EC 1.17.-.-).